Organism: Methanococcus vannielii (strain ATCC 35089 / DSM 1224 / JCM 13029 / OCM 148 / SB)

Sub-pathway: (S)-tetrahydrodipicolinate from L-aspartate
Step 3 of 4: 4-hydroxy-tetrahydrodipicolinate synthase, gene dapA (Mevan_1449), UniProt A6US71, EC 4.3.3.7
  L-aspartate 4-semialdehyde + pyruvate = (2S,4S)-4-hydroxy-2,3,4,5-tetrahydrodipicolinate + H2O + H(+) [RHEA:34171]
  Location: Cytoplasm
  Function: Catalyzes the condensation of (S)-aspartate-beta-semialdehyde [(S)-ASA] and pyruvate to 4-hydroxy-tetrahydrodipicolinate (HTPA).
  Evidence for the pathway: by sequence model
Step 4 of 4: 4-hydroxy-tetrahydrodipicolinate reductase, gene dapB (Mevan_0216), UniProt A6UNQ4, EC 1.17.1.8
  (S)-2,3,4,5-tetrahydrodipicolinate + NAD(+) + H2O = (2S,4S)-4-hydroxy-2,3,4,5-tetrahydrodipicolinate + NADH + H(+) [RHEA:35323]
  (S)-2,3,4,5-tetrahydrodipicolinate + NADP(+) + H2O = (2S,4S)-4-hydroxy-2,3,4,5-tetrahydrodipicolinate + NADPH + H(+) [RHEA:35331]
  Location: Cytoplasm
  Evidence for the pathway: by sequence model

Pathway: L-lysine biosynthesis via DAP pathway (amino-acid biosynthesis) in Methanococcus vannielii (strain ATCC 35089 / DSM 1224 / JCM 13029 / OCM 148 / SB).
